hsa-miR-4273
Homo sapiens, miRTarBase

Content: experimentally tested microRNA to target interactions; genes are those of the organism named

Repressed targets with strong evidence (1):
- TOMM20 (translocase of outer mitochondrial membrane 20): Luciferase reporter assay, Western blot; PMID 27853382

Weak evidence from HITS-CLIP, PMID 19536157 (22):
SH3GLB1 ST8SIA3 CDH7 PDE1B YTHDC1 AP3B1 NCKAP1L PDIA3 TRABD2A GARIN1A PSME3 SPDYE1 NCAPG2 BCAS2 USP6NL C1orf52 UGT2B4 TNPO1 SOX1 PLEKHG4B ADAMTS20 DNAJC9

Weak evidence from HITS-CLIP, PMID 23313552 (3):
- RABGEF1 (RAB guanine nucleotide exchange factor 1)
- SEC24A (SEC24 homolog A, COPII component)
- STX6 (syntaxin 6)

Weak evidence from HITS-CLIP, PMID 23824327 (19):
- B3GALT5 (beta-1,3-galactosyltransferase 5)
- SPOP (speckle type BTB/POZ protein)
- USP32 (ubiquitin specific peptidase 32)
- ICOSLG (inducible T cell costimulator ligand)
- LRIF1 (ligand dependent nuclear receptor interacting factor 1)
- CAND1 (cullin associated and neddylation dissociated 1)
- NAV1 (neuron navigator 1)
- FPR1 (formyl peptide receptor 1)
- XIAP (X-linked inhibitor of apoptosis)
- SCO1 (synthesis of cytochrome C oxidase 1)
- AKIRIN1 (akirin 1)
- PAK6 (p21 (RAC1) activated kinase 6)
- NEURL1B (neuralized E3 ubiquitin protein ligase 1B)
- ZNF793 (zinc finger protein 793)
- SIX1 (SIX homeobox 1)
- CACNG2 (calcium voltage-gated channel auxiliary subunit gamma 2)
- TRPS1 (transcriptional repressor GATA binding 1)
- NNT (nicotinamide nucleotide transhydrogenase)
- SYAP1 (synapse associated protein 1)

Weak evidence from HITS-CLIP, PMID 24906430 (1):
- ERBB2 (erb-b2 receptor tyrosine kinase 2)

Weak evidence from HITS-CLIP, PMID 27418678 (4):
- GSKIP (GSK3B interacting protein)
- MYO1F (myosin IF)
- SEZ6 (seizure related 6 homolog)
- WFDC6 (WAP four-disulfide core domain 6)

Weak evidence from PAR-CLIP, PMID 20371350 (8):
ARF1, POLDIP2, LMAN2, ZNF516, DEK, BTF3L4, ENTR1, HGFAC

Weak evidence from PAR-CLIP, PMID 21572407 (7):
- YAF2 (YY1 associated factor 2)
- TMEM167A (transmembrane protein 167A)
- STAMBP (STAM binding protein)
- ADSS2 (adenylosuccinate synthase 2)
- GATA6 (GATA binding protein 6)
- EIF2S1 (eukaryotic translation initiation factor 2 subunit alpha)
- SAMD12 (sterile alpha motif domain containing 12)

Weak evidence from PAR-CLIP, PMID 22012620 (3):
TRIM4, TUBGCP4, UCHL3

Weak evidence from PAR-CLIP, PMID 22100165 (4):
F2RL2, IGF1, RPN2, TRIM66

Weak evidence from PAR-CLIP, PMID 23446348 (2):
- NUP54 (nucleoporin 54)
- NDUFA12 (NADH:ubiquinone oxidoreductase subunit A12)

Weak evidence from PAR-CLIP, PMID 23592263 (2):
CCDC6, TNRC6A

Weak evidence from PAR-CLIP, PMID 26701625 (2):
- FOXK1 (forkhead box K1)
- MT1E (metallothionein 1E)

Weak evidence from PAR-CLIP, PMID 27292025 (2):
ATOH8 BARHL1
